MNXR183515: geranylgeraniol 18-hydroxylase

Reaction: (2E,6E,10E)-geranylgeraniol + Reduced flavin + O2 = plaunotol + Flavin + H2O
Not balanced or not checked.
Compounds:
- (2E,6E,10E)-geranylgeraniol (MNXM1101171; chebi:46762), C20H34O, charge 0, SMILES CC(C)=CCC/C(C)=C/CC/C(C)=C/CC/C(C)=C/CO
- Reduced flavin (MNXM728242; seedM:cpd21035), C12H11N4O2*, charge 0, SMILES [*]N1C2=CC(C)=C(C)C=C2NC2C(=O)NC(=O)N=C21
- O2 (MNXM735438; chebi:15379), O2, charge 0, SMILES O=O
- plaunotol (MNXM5278; chebi:32023), C20H34O2, charge 0, SMILES CC(C)=CCC/C(C)=C/CC/C(=C/CC/C(C)=C/CO)CO
- Flavin (MNXM729101; seedM:cpd11630), C12H9N4O2*, charge 0, SMILES [*]N1C2=CC(C)=C(C)C=C2N=C2C(=O)NC(=O)N=C21
- H2O (WATER; mnx:WATER), H2O, charge 0, SMILES [H]O[H]
EC numbers: 1.14.14.146 (geranylgeraniol 18-hydroxylase)

The same reaction in each source database:
- ModelSEED rxn40499: O2 + Geranylgeraniol + Reduced flavin = H2O + H+ + Flavin + Plaunotol
